Pathway figure: Schematic model depicting the different overlapping phases of KSHV entry and infection in endothelial (HMVEC-d) target cell
Paper: Kaposi’s Sarcoma Associated Herpesvirus Entry into Target Cells. Sayan Chakraborty, et al. Front Microbiol. 2012;3:6. PMC3262161, F1

Caption: Schematic model depicting the different overlapping phases of KSHV entry and infection in endothelial (HMVEC-d) target cell. KSHV infection is initiated by binding to the cell surface proteoglycan heparan sulfate [HS; Stage 1: binding; inset electron microscopic, (EM) picture], followed by subsequent temporal associations with integrins (α3β1, αVβ3, αVβ5) and xCT molecules in the non-lipid raft (NLR) parts of the membranes. KSHV’s interactions with integrins activate FAK at tyrosine 397, which creates a binding site for the SH2 domain containing Src family kinases, subsequently leading to the activation of PI3-K and Rho-GTPases (Stage 2: signal induction). These rapid overlapping host cell signal induction play roles in actin modulation, formation of endocytic vesicles, and virus entry and trafficking through the cytosol leading into a productive infection (Blue arrows). KSHV infection induces the phosphorylation of c-Cbl and the phosphorylated c-Cbl forms a complex with p85-PI3-K, leading into the interaction of c-Cbl with downstream molecules. c-Cbl mediates a rapid selective translocations of KSHV into the lipid rafts (LRs) along with the α3β1, αVβ3, and xCT receptors. KSHV-associated αVβ5 remains in the NLR parts of the membranes. Activated c-Cbl localizes with LRs, associates with myosin IIA and actin, and is rapidly recruited to membrane blebs. This also leads into c-Cbl mediated ubiquitination of actin and myosin. c-Cbl mediated monoubiquitination of translocated receptors is followed by productive macropinocytic entry. Myosin IIA interactions with actin may be providing the ATP-dependent force to generate actomyosin contraction, bleb retraction to form macropinosomes along with KSHV (Stage 3: internalization; inset EM picture). NLR associated KSHV bound αVβ5 and other receptors are polyubiquitinated and directed to a clathrin-dependant lysosomal non-productive pathway. RhoA activates Dia-2 aiding in formation and movement of endosomes through the cytoplasm. KSHV capsid is released from the endocytic vesicles by fusion of viral envelope with endosomal vesicles (Stage 3: internalization; inset EM picture). Released capsids are transported toward the nucleus utilizing a Rho-GTPase dependant pathway that involves acetylation of microtubules (MT; Stage 4: movement in cytoplasm). KSHV capsid disassembly at or near the nuclear pore results in the delivery of KSHV DNA into the infected cell nucleus (Stage 5: nuclear delivery) followed by viral and host gene expression (Stage 6) initiated by KSHV binding and entry induced ERK and NF-κB pathways. All these events demonstrate that KSHV has evolved to utilize its interactions with cellular receptors to manipulate host cell signaling and to induce an environment that is conducive for a productive infection.
